Organism: Homo sapiens
Source: UbiBrowser, known E3 ligase substrates

Substrates (1):
- RAPSN (receptor associated protein of the synapse): PMID 19158078

E3 family: BTB_3
E3 ubiquitin ligase: KLHL8 (kelch like family member 8)
